Odf2 (MGI:MGI:1098824)
Organism: Mus musculus
Type: Gene Ontology causal activity model

Annotated activities:
- Odf2 has structural constituent of cytoskeleton [author statement supported by traceable reference: PMID 9740324]
Other statements:
- Odf2 (located in centriole (part of skin; part of fibroblast)) [direct assay: PMID 16297385]
- Odf2 (located in centriole) [sequence orthology: PMID 24421332]
- Odf2 (located in cilium (part of sperm)) [direct assay: PMID 16687649]
- Odf2 (located in cilium) [direct assay: PMID 16920728]
- Odf2 (part of ciliary transition fiber (part of fibroblast)) [direct assay: PMID 24947469]